Reaction: H2O + cis-2-Methyl-5-isopropylhexa-2,5-dienoyl-CoA <-> 3-Hydroxy-2,6-dimethyl-5-methylene-heptanoyl-CoA (SABIO-RK)